Reaction: Undecaprenyl-diphosphate-galactose-rhamnose-mannose-abequose + Undecaprenyl-diphosphate-O-antigene-9x = undecaprenyl diphosphate + Undecaprenyl-diphosphate-O-antigene-10x
Not balanced or not checked.
Compounds:
- Undecaprenyl-diphosphate-galactose-rhamnose-mannose-abequose (MNXM1094367; biggM:udcdpgalrmnmanabe)
- Undecaprenyl-diphosphate-O-antigene-9x (MNXM148555; biggM:udcdp9Oag)
- undecaprenyl diphosphate (MNXM1364680; chebi:53042), C55H92O7P2, charge 0, SMILES CC(C)=CCCC(C)=CCCC(C)=CCCC(C)=CCCC(C)=CCCC(C)=CCCC(C)=CCCC(C)=CCCC(C)=CCCC(C)=CCCC(C)=CCOP(=O)(O)OP(=O)(O)O
- Undecaprenyl-diphosphate-O-antigene-10x (MNXM148537; biggM:udcdp10Oag)

The same reaction in each source database:
- BiGG: H+ + Undecaprenyl diphosphate + Undecaprenyl-diphosphate-O-antigene-10x = Undecaprenyl-diphosphate-galactose-rhamnose-mannose-abequose + Undecaprenyl-diphosphate-O-antigene-9x

Names: O antigen polymerase 9 periplasm

Source identifiers: BiGG OAP9pp
MetaNetX MNXR102131
